Relations of Homo sapiens SNX2 in Comparative Toxicogenomics Database, through Pathway Commons
Gene-to-gene relations here were derived automatically, often by joining two papers through a shared chemical. They need not mean that one gene acts on the other.

SNX2 has its expression controlled by FGF2 [PMID 37664457]; INS [PMID 28628672]; NOG [PMID 27188386].
SNX2 has its state changed by AQP7 [PMID 11972053, 32406909]; AQP9 [PMID 11972053, 19341753, 32406909]; AS3MT [PMID 28537708, 32406909]; CTSL [PMID 23968587, 32406909]; GSTO1 [PMID 16930657, 32406909]; OGA; PNP [PMID 12928150, 19248796, 32406909]; SLCO1B1 [PMID 16479312, 32406909].
SNX2 is affected by 1-chloro-2,4-dinitrobenzene; 2-methylcholine [PMID 21179406]; 3-isobutyl-1-methyl-7H-xanthine [PMID 28628672]; 4,4'-sulfonyldiphenol [PMID 28628672, 34186270]; CGP 52608 [PMID 28238834]; FR900359 [PMID 37730182]; Lactic Acid [PMID 30851411]; all-trans-retinoic acid [PMID 33167477]; arsenite(3-) [PMID 32406909]; atrazine [PMID 22378314]; benzo[a]pyrene [PMID 27901495]; benzo[a]pyrene diol epoxide I [PMID 20018196]; bisphenol A [PMID 34186270, 37567409]; cadmium atom [PMID 35301059]; caffeine [PMID 35688186]; cisplatin [PMID 27392435]; cyclosporin A [PMID 25562108]; dexamethasone [PMID 28628672]; dicrotophos [PMID 28302478]; diethylstilbestrol [PMID 36621641]; dorsomorphin [PMID 27188386]; enzyme inhibitor [PMID 23301498]; ethyl methanesulfonate [PMID 23649840]; formaldehyde [PMID 23649840]; indometacin [PMID 28628672].
SNX2 is affected by ivermectin [PMID 32959892]; methyl methanesulfonate [PMID 23649840]; methylmercury chloride [PMID 28001369]; mifepristone [PMID 17584828]; perfluorooctane-1-sulfonic acid [PMID 27153767]; sunitinib [PMID 31533062]; tetrahydropalmatine [PMID 20109541]; thimerosal [PMID 27188386]; valproic acid [PMID 17292431, 17963808, 22083351, 23179753, 25979313, 26272509 and 3 more]; vorinostat [PMID 22083351, 27188386].
SNX2 is in a complex with G3BP1; RORA.